CggR - Lactobacillaceae
Lactobacillaceae, RegPrecise 3

Biological process: Glycolysis
Effector: Fructose-1,6-bisphosphate
Regulator family: SorC
Regulator type: Transcription factor
Regulation mode: repressor
Genomes: Lactobacillus plantarum WCFS1 (5 genes); Lactobacillus johnsonii NCC 533 (5 genes); Lactobacillus acidophilus NCFM (4 genes); Pediococcus pentosaceus ATCC 25745 (5 genes); Lactobacillus sakei subsp. sakei 23K (5 genes); Lactobacillus delbrueckii subsp. bulgaricus ATCC BAA-365 (4 genes); Lactobacillus casei ATCC 334 (5 genes); Lactobacillus salivarius subsp. salivarius UCC118 (5 genes); Lactobacillus brevis ATCC 367 (5 genes); Lactobacillus helveticus DPC 4571 (4 genes); Lactobacillus rhamnosus GG (5 genes)
Most common sites: TGCATACTGAACTTGCGTGGCTCAAAGCGATCGCGCC, TGCATTCAGATATTCAATGGATTGAGGCAATTGCCCC, TGGACTCGGATTTAACCTTGTTGCAAAGCTTAGTTCC, TGGATTCGGACTTTTCTTTGCTCGAAGCGCTCGTTCC, ATGATAATGAGATGGATTTATTAGAATCTGTTGTTCC, TGCGCGATGAGTTATCTGCAATAGAAGCGGTTGCGCC

Regulated gene orthologs, most conserved first:
- cggR (Transcriptional regulator of central glycolytic gene, SorC family): 11 of 11 genomes (lp_0788, LJ0871, LBA0697, PEPE_0458, LSA0603, LBUL_0566, LSEI_0966, LSL_1167, LVIS_0660, lhv_0742, LGG_00932)
- gap (NAD-dependent glyceraldehyde-3-phosphate dehydrogenase (EC 1.2.1.12)): 11 of 11 genomes (lp_0789, LJ0872, LBA0698, PEPE_0459, LSA0604, LBUL_0567, LSEI_0967, LSL_1166, LVIS_0661, lhv_0743, LGG_00933)
- pgk (Phosphoglycerate kinase (EC 2.7.2.3)): 11 of 11 genomes (lp_0790, LJ0873, LBA0699, PEPE_0460, LSA0605, LBUL_0568, LSEI_0968, LSL_1165, LVIS_0662, lhv_0744, LGG_00934)
- tpiA (Triosephosphate isomerase (EC 5.3.1.1)): 11 of 11 genomes (lp_0791, LJ0874, LBA0700, PEPE_0461, LSA0606, LBUL_0569, LSEI_0969, LSL_1164, LVIS_0663, lhv_0745, LGG_00935)
- enoA1 (Enolase (EC 4.2.1.11)): 8 of 11 genomes (lp_0792, LJ0875, PEPE_0462, LSA0607, LSEI_0970, LSL_1163, LVIS_0664, LGG_00936)
